Pathway figure: Regulatory mechanisms of A-to-I editing on Alu
Paper: Advances in A-to-I RNA editing in cancer. Yi Zhang, et al. Mol Cancer. 2024;23(NA). PMC11673720, F4
Candidate Homo sapiens genes, from OCR of the figure and alias matching: ADAR, RHOA, ROCK1, ROCK2, MAVS

Caption: Regulatory mechanisms of A-to-I editing on Alu. The Alu-rich exon on the 3’ end of RHOA mRNA is a target for A-to-I editing, resulting in the production of the RHOAiso2-R176G mutant protein. This mutation enhances RHOA-GTP activity, leading to increased phosphorylation of the ROCK1/2 effector in lung adenocarcinoma (LUAD) cells, which promotes cell proliferation and migration in vitro. In vivo, this modification accelerates tumor growth in xenograft models and drives tumor progression in systemic metastasis models. Additionally, ADAR facilitates immune evasion by modifying Alu elements, thereby disrupting the immunogenicity of their stem-loop structures. This modification prevents recognition by dsRNA sensors such as MDA5, blocking activation of the interferon (IFN) signaling pathway and avoiding apoptosis
